A KEGG ortholog group

## Functional classification
* KEGG Orthology (KO) > Not Included in Pathway or Brite > Poorly characterized > Function unknown

Name of this ortholog: uncharacterized protein
KEGG ortholog K07126

## Genes in model organisms
* Saccharomyces cerevisiae (budding yeast): SKT5, ACK1, SHC1
* Escherichia coli K-12 MG1655: ybeQ, ybeT, yjcO
* Schizosaccharomyces pombe (fission yeast): cfh4
* Pseudomonas aeruginosa PAO1: PA0360, PA3978, PA4516, PA5087, PA5088

## Cross-references
* COG: COG0790
